Type: phenotype
Organism: Homo sapiens

Curated causal relations that act on it:
1. NPC (complex: NUP42, NUP155, TPR, NUP214, NUP62, NUP153, RANBP2, NUP98, SEC13, NUP107, RAE1, NUP160, GLE1, NUP188, NUP54, NUP93, NUP43, NUP37, NUP35, NUP210, NUP133, AHCTF1, NUP205, SEH1L, POM121, NUP88, NDC1, NUP58, NUP85, AAAS, NUP50) up-regulates [this phenotype] (indirect).
  Evidence (PMID 9660920; Homo sapiens, HEK-293 cell): Exportin-t Is Predominantly Nuclear, Binds NPCs, and Shuttles Rapidly between Nucleus and Cytoplasm. RanGTP appears to have at least two functions in this complex. First, it stabilizes the tRNA/exportin-t interaction (see Figure 4B). Second, exportin-t apparently has to bind RanGTP for rapid exit from the nucleus . RanGTP causing a conformational change in exportin-t, which increases the affinity for export sites at the NPC. Exportin-t probably makes a direct contact to the NPC and accounts for the interactions that drive translocation of the tRNA/exportin-t/RanGTP complex out of the nucleus.
2. p62_complex (complex: NUP62, NUP54, NUP58) up-regulates [this phenotype] (indirect).
  Evidence (PMID 2050741; Rattus norvegicus): Thus, the p62-p58-p54 complex defines a group of proteins with strong protein-protein interactions that form a unit of pore structure essential for pore function.

Regulated entity: Nuclear_pore_function
Identifier: SIGNOR-PH130